Oxidopyrylium cycloaddition and dimerization overview
Investigations into a Stoichiometrically Equivalent, Intermolecular Oxidopyrylium [5+2] Cycloaddition Reaction Leveraging 3-Hydroxy-4-Pyrone-Based Oxidopyrylium Dimers. Daniel V. Schiavone, et al. J Org Chem. ;86(5):3826-3835. PMC8061303, SF1

(A) General description of acetoxypyranose (1)-based oxidopyryilum cycloaddition reaction, along with alternative dimerization pathway. (B) Synthesis of 3-hydroxy-4-pyrone-based oxidopyrylium ylide dimer 6 from allomaltol 5, and usage in the synthesis of 3,7-dihydroxytropolone 9, which had potent antiviral activity against herpes simplex virus -1 and -2, and relatively low cytotoxicity against Vero cells.
